Drug: Ioglicic acid (USAN/INN)
KEGG drug D04574

Properties:
  Formula: C13H12I3N3O5
  Exact mass: 670.7911
  Mol weight: 670.96

Efficacy:
  Diagnostic aid (radiopaque medium)

Interactions:
  Drug interaction

Classification:
  Anatomical Therapeutic Chemical (ATC) classification > V VARIOUS > V08 CONTRAST MEDIA > V08A X-RAY CONTRAST MEDIA, IODINATED > V08AA Watersoluble, nephrotropic, high osmolar X-ray contrast media > V08AA06 Ioglicic acid

Comment:
  ATC code: V08AA06

Cross-references:
  CAS: 49755-67-1
  PubChem: 47206418
  LigandBox: D04574
  NIKKAJI: J10.373J
